Atrazine
Lumbricus rubellus, Comparative Toxicogenomics Database, MeSH D001280

Atrazine results in increased expression of mRNA:
- ATP5F1A, ATP6V0D1, CELA3A, CPO, CPQ, CTRL, CTSC, CYP2R1, EEF1A2, EEF2, EIF1AY, HUS1, POLR2A, PSMB2, RAD23B, RPL17, RPL5, RPS12, RPS23, RPS27A, RPS27L, RPS5, SDHB, TMPRSS9, UBE2D3 (PMID 18522720)

Atrazine results in decreased expression of mRNA:
- MGST3 (PMID 18522720)
